EC 1.1.1.115: ribose 1-dehydrogenase (NADP+) (BRENDA)
Reaction: D-ribose + NADP+ + H2O = D-ribonate + NADPH + H+
Class: Oxidoreductases > Acting on the CH-OH group of donors > With NAD+ or NADP+ as acceptor
Synonyms: D-ribose dehdrogenase (nicotinamide adenine dinucleotide phosphate), D-ribose dehydrogenase (NADP+), dehydrogenase, ribose (nicotinamide adenine dinucleotide phosphate), NADP-pentose-dehydrogenase, NADP-ribose-1-dehydrogenase, ribose-1DH, SDR, short chain dehydrogenase/reductase

Schiwara, H.W.; Domschke, W.; Domagk, G.F. Differenzierung verschiedener Zucker-Dehydrogenasen in der Schweineleber durch Disk-Elektrophorese und Ionenaustauschchromatograpie (1968), Hoppe-Seyler's Z. Physiol. Chem., 349, 1575-1581.
Organisms: Sus scrofa
Substrates and products: D-arabinose + NADP+ + H2O -> ?; D-ribose + NADP+ + H2O -> D-ribonate + NADPH; D-xylose + NADP+ + H2O -> ?
Cofactors: NADP+ (cofactor)
Inhibitors (-): HgCl2 (2.5 mM, 94% inhibition); iodoacetamide (200 mM, 90% inhibition); NEM (10 mM, 81% inhibition); p-chloromercuribenzoate (0.2 mM, 92% inhibition)
KM: 1.4 mM for D-xylose; 7.7 mM for D-arabinose; 8 mM for D-ribose
Source tissue: liver
pH optimum: 9.7
pH range: 9-10.3 (about 55% of maximal activity at pH 9.0 and at pH 10.3)

Napora, K.; Wrodnigg, T.M.; Kosmus, P.; Thonhofer, M.; Robins, K.; Winkler, M. Yarrowia lipolytica dehydrogenase/reductase: an enzyme tolerant for lipophilic compounds and carbohydrate substrates (2013), Bioorg. Med. Chem. Lett., 23, 3393-3395.
Organisms: Yarrowia lipolytica
Substrates and products: 5-O-trityl-alpha,beta-D-ribose + NADP+ + H2O => 5-O-trityl-D-ribono-1,4-lactone + NADPH + H+
Cofactors: NADP+
Cloning: expressed in Escherichia coli
Names used: SDR; short chain dehydrogenase/reductase

Hyskova, V.; Pliskova, V.; Cerveny, V.; Ryslava, H. NADP-dependent enzymes are involved in response to salt and hypoosmotic stress in cucumber plants (2017), Gen. Physiol. Biophys., 36, 247-258 .
Organisms: Cucumis sativus
Cofactors: NADPH
Expression: up-regulated (activity increases at the beginning of salt stress, 3.2- and 4.4-fold higher specific activity than controls grown in soil at the beginning of stress and after 1 day, respectively. Hypoosmotic stress does not induce the activity)
Source tissue: leaf
pH optimum: 7.8 (assay at)
Temperature optimum: 20 °C (assay at)
Names used: NADP-ribose-1-dehydrogenase; ribose-1DH